BTBD8 (BTB (POZ) domain containing 8)
Signalling relations curated in SPIKE. Organism: Homo sapiens.

Interacts with: WIPI2 (IP) [PMID 20562859]